hydroperoxy icosatetraenoate dehydratase
EC 4.2.1.152
Class: Lyases > Carbon-oxygen lyases > Hydro-lyases
Systematic name: hydroperoxyicosatetraenoate hydro-lyase (oxoicosatetraenoate-forming)
Also called: epidermal lipoxygenase-3 (ambiguous); eLOX3 (ambiguous)

[Reaction]
a hydroperoxyicosatetraenoate = an oxoicosatetraenoate + H2O

[Reactions in KEGG]
Hydroperoxyicosatetraenoate <=> Oxoicosatetraenoate + H2O (R10761)
12(R)-HPETE <=> 12-OxoETE + H2O (R13044)
12(S)-HPETE <=> 12-OxoETE + H2O (R13045)

[Substrates]
hydroperoxyicosatetraenoate

[Products]
oxoicosatetraenoate; H2O

[Pathways]
Arachidonic acid metabolism (map00590)

[Comment]
Binds Fe2+. The mammalian enzymes accept a range of hydroperoxyicosatetraenoates (HPETE). The human enzyme has highest activity with (12R)-HPETE, followed by (12S)-HPETE and (15R)-HPETE with much lower efficiency. The murine enzyme has highest activity with (8R)-HPETE followed by (8S)-HPETE. All HPETE isoforms are converted to the corresponding oxoicosatetraenoate forms (KETE) [2]. The enzymes also catalyse the reaction of EC 5.4.4.7, hydroperoxy icosatetraenoate isomerase.

[Orthologs]
hydroperoxy icosatetraenoate dehydratase/isomerase (ALOXE3, K18684): human ALOXE3

[History]
EC 4.2.1.152 created 2014

[References]
Yu Z et al. The lipoxygenase gene ALOXE3 implicated in skin differentiation encodes a hydroperoxide isomerase. Proc Natl Acad Sci U S A 100:9162-7 (2003) PMID:12881489
Yu Z et al. Human and mouse eLOX3 have distinct substrate specificities: implications for their linkage with lipoxygenases in skin. Arch Biochem Biophys 455:188-96 (2006) PMID:17045234
Zheng Y and Brash AR. Dioxygenase activity of epidermal lipoxygenase-3 unveiled: typical and atypical features of its catalytic activity with natural and synthetic polyunsaturated fatty acids. J Biol Chem 285:39866-75 (2010) PMID:20921226
